Caml: innate immunity interactions
Curated in InnateDB. Organism: Mus musculus.

Caml interacts with Tnfrsf13b (physical association). anti bait coimmunoprecipitation, B cell, spleen, PMID 20676093